An enzyme

[Reaction]
* acyl-CoA + NAD+ = trans-didehydroacyl-CoA + NADH + H+

[Reactions in KEGG]
* Acyl-CoA + NAD+ <=> trans-2,3-Dehydroacyl-CoA + NADH + H+ (R00384)
* Butanoyl-CoA + NAD+ <=> Crotonoyl-CoA + NADH + H+ (R01171)

[Substrates]
* acyl-CoA; NAD+

[Products]
* trans-didehydroacyl-CoA; NADH; H+

[Pathways]
* Butanoate metabolism (map00650)
* Metabolic pathways (map01100)
* Biosynthesis of secondary metabolites (map01110)
* Microbial metabolism in diverse environments (map01120)

This enzyme is trans-2-enoyl-CoA reductase (NAD+).
EC 1.3.1.44
Class: Oxidoreductases > Acting on the CH-CH group of donors > With NAD+ or NADP+ as acceptor
Systematic name: acyl-CoA:NAD+ trans-2-oxidoreductase
Also called: trans-2-enoyl-CoA reductase (NAD+)

[Comment]
* The enzyme from Euglena gracilis acts on crotonoyl-CoA and, more slowly, on trans-hex-2-enoyl-CoA and trans-oct-2-enoyl-CoA.

[Orthologs]
* enoyl-[acyl-carrier protein] reductase / trans-2-enoyl-CoA reductase (NAD+) (fabV, ter, K00209)

[History]
* EC 1.3.1.44 created 1989

[References]
* Inui H et al. Purification and some properties of short chain-length specific trans-2-enoyl-CoA reductase in mitochondria of Euglena gracilis. J Biochem (Tokyo) 100:995-1000 (1986) PMID:3102464
